prinomastat
Homo sapiens, Comparative Toxicogenomics Database, MeSH C113282

Prinomastat results in decreased activity of protein:
- MMP13, MMP2, MMP3, MMP8 (PMID 17267227)

Interactions in context:
- prinomastat inhibits the reaction [SLC22A2 protein results in increased uptake of 4-(4-dimethylaminostyryl)-1-methylpyridinium] (PMID 21599003)

Effects on cell and tissue processes:
- prinomastat inhibits the reaction [Viper Venoms results in increased blood coagulation], in Plasma (PMID 33412251)
